MNXR188333: L-Lysine exchange

Reaction: L-lysine [side 1] = L-lysine [side 2]
Mass and charge balanced. Transport between compartments.
Compounds:
- L-lysine (MNXM1364268; chebi:32551), C6H15N2O2, charge 1, SMILES [NH3+]CCCC[C@H]([NH3+])C(=O)[O-]

The same reaction in each source database:
- BiGG EX_lys__L_e (L-Lysine exchange): L-Lysine [model boundary] = L-Lysine [extracellular]
- BiGG LYSt5r (LYStiDF): L-Lysine [cytosol] = L-Lysine [extracellular]
- BiGG LYStex (L-lysine transport via diffusion (extracellular to periplasm)): L-Lysine [periplasm] = L-Lysine [extracellular]
- BiGG LYStip (L-lysine transport, peroxisomal (irreversible)): L-Lysine [peroxisome] = L-Lysine [cytosol]
- BiGG LYStn (L-lysine transport, nuclear): L-Lysine [nucleus] = L-Lysine [cytosol]
- BiGG SK_lys__L_c (Sink lys L): L-Lysine [model boundary] = L-Lysine [cytosol]
- MetaCyc TRANS-RXN0-569: L-lysine [inside] => L-lysine [outside]
- Rhea 70935: L-lysine(in) = L-lysine(out)
- SABIO-RK 7984: L-Lysine [inside] <=> L-Lysine [outside]
- ModelSEED rxn08856 (L-lysine transport via diffusion (extracellular to periplasm); EX_lys_L_e; L-lysine transport via diffusion; LYStex; transport of l-lysine (secondary antiport)): L-Lysine [inside] = L-Lysine [outside]
- ModelSEED rxn10834 (TRANS-RXNBWI-115362.ce.maizeexp.LYS_LYS; EX_lys_L_e; L-lysine transport via diffusion; transport of l-lysine (secondary antiport)): L-Lysine [outside] = L-Lysine [inside]
- ModelSEED rxn33297 (EX_lys_L_e; L-lysine transport via diffusion; TR_met954_c_p; transport of l-lysine (secondary antiport)): L-Lysine [inside] = L-Lysine [outside]
- VMH LYS_Ltex: L-lysine [extracellular] => L-lysine [periplasm]
- VMH LYStiDF: L-lysine [extracellular] => L-lysine [cytosol]
- VMH LYStip: L-lysine [cytosol] => L-lysine [peroxisome]
- VMH LYStn: L-lysine [cytosol] => L-lysine [nucleus]
- VMH r1071: L-lysine [lysosome] => L-lysine [cytosol]
